# CggR regulon

Organism: Bacillus licheniformis DSM 13
Source: RegPrecise 3
Regulator type: Transcription factor
Regulation mode: repressor
Size: 6 genes in 1 operons
Method: comparative genomics reconstruction; positions are relative to the first gene's start codon

Regulated operons:
- cggR-gapA-pgk-tpiA-pgm-eno. Site: TGGGACGTTTTCAGTCACTGCGGGACATTATTCGTCC at -64 (score 8.3). Genes: cggR (BLi03666): Transcriptional regulator of central glycolytic gene, SorC family; gapA (BLi03665): NAD-dependent glyceraldehyde-3-phosphate dehydrogenase (EC 1.2.1.12); pgk (BLi03664): Phosphoglycerate kinase (EC 2.7.2.3); tpiA (BLi03663): Triosephosphate isomerase (EC 5.3.1.1); pgm (BLi03662): 2,3-bisphosphoglycerate-independent phosphoglycerate mutase (EC 5.4.2.1); eno (BLi03661): Enolase (EC 4.2.1.11).

Biological process: Glycolysis
Effector: Fructose-1,6-diphosphate
Regulator family: SorC
Regulator locus tag: BLi03666
Regulog: CggR - Bacillales
